mycolic acid biosynthetic gene cluster from Mycobacterium tuberculosis H37Rv (MIBiG BGC0000870)

Organism: Mycobacterium tuberculosis H37Rv (NCBI taxon 83332)
Biosynthetic class: other
Locus: AL123456.3, positions 736298-740187
Annotation: completeness unknown, quality questionable.

Compounds
mycolic acid: bioactivity: cell envelope

Genes, in cluster order
mmaA4 (Rv0642c, CCP43385.1; 301 aa, - strand): Methoxy mycolic acid synthase 4 MmaA4 (methyl mycolic acid synthase 4) (MMA4) (hydroxy mycolic acid synthase)
mmaA3 (Rv0643c, CCP43386.1; 293 aa, - strand): Methoxy mycolic acid synthase 3 MmaA3 (methyl mycolic acid synthase 3) (MMA3) (hydroxy mycolic acid synthase). predicted role: biosynthetic, additional
mmaA2 (Rv0644c, CCP43387.1; 287 aa, - strand): Methoxy mycolic acid synthase 2 MmaA2 (methyl mycolic acid synthase 2) (MMA2) (hydroxy mycolic acid synthase). predicted role: biosynthetic, additional
mmaA1 (Rv0645c, CCP43388.1; 286 aa, - strand): Methoxy mycolic acid synthase 1 MmaA1 (methyl mycolic acid synthase 1) (MMA1) (hydroxy mycolic acid synthase). predicted role: biosynthetic, additional

References: PMID 18505396